Smoke
Mus musculus, Comparative Toxicogenomics Database, MeSH D012906

Smoke affects the expression of mRNA:
- Aatk, Abcb1b, Acsbg1, Acss1, Adh7, Adipoq, Aoc3, Atosa, Atp12a, Atp1b1, Bace2, Ccl7, Ccn2, Ccnd2, Cd52, Cd59a, Cd74, Cdkn2b, Cfd, Chst8, Cirbp, Cldn11, Cldn15, Cox7a1, Creld2, Cx3cr1, Cxcl14, Cxcl2, Cxcl9, Dgat2, Dhcr24, Dnajb1, Dpysl4, Dync1i1, Ecm1, Efhd1, Elavl1, Emb, Enc1, Ephx1, Fabp3, Fads2, Fbxw7, Fignl1, Foxq1, Fscn1, Fst, Gata6, Gch1, Gpnmb, Grb14, Gstk1, Hey2, Hsd17b7, Ier3, Il18, Kcne2, Krt8, Lgals3bp, Lgals7, Lgr5, Lrrn1, Ltf, Map1b, Mef2c, Metrn, Msh6, Mt3, Nap1l5, Ngfr, Nr5a2, Nrcam, Nupr1, Olfml3, Osr2, Ovgp1, Per2, Pfn2, Pik3r1, Plau, Plekhf1, Prf1, Pygb, Rab31, Rasgrp1, Rasl10a, Rbm47, Samd9l, Scd1, Serpina5, Slc18a2, Slc46a3, Slc7a8, Sphk1, Sptbn1, Srd5a1, Srm, St3gal4, Tbx3, Tnc, Tra2a, Trim8, Tspan8, Tspo, Upk3b, Vcam1, Wfdc2 (PMID 23693141)
- Batf, Cd22, Ch25h, Ighm, Mir1198, Mir1306, Mir130a, Mir135b, Mir146b, Mir151, Mir184, Mir21a, Mir291a, Mir291b, Mir31, Mir378a, Mir664, Mir665, Mir744, St6gal1, Tnfrsf9 (PMID 26109882)

Smoke results in increased expression of mRNA:
- Adamts3, H2bc11, Ighg1, Igkv8-30, Nktr, Pcdhgc3, Spag17, Supt16, Vcl (PMID 39107885)
- Ccl17, Ccl2, Ccl22, Cxcl5, Ly6i, Marco, Retnla, Saa3, Spp1 (PMID 23306164)
- Cish, Cxcl12, Cyp19a1, Cyp2e1, Gdnf, Ihh, Ltbp1, Mycl (PMID 23693141)
- Ahr, Arnt, Cyp1a1, Hsp90aa1, Nfe2l2, Sod1, Sod2 (PMID 23069111)
- Atf3, Ddit3, Hspa5, Ppp1r15a (PMID 18206657)
- Gclc, Nqo1, Ptgs2 (PMID 29100208)
- Mmp2, Mmp8, Timp1 (PMID 20937366)
- Muc5ac, Spdef (PMID 35072516)
- Dgat1 (PMID 31678261)
- Hmox1 (PMID 20197249)

Smoke results in increased expression of protein:
- Cyp1a1, Gpx4, Hsp90aa1, Nfe2l2, Sod2, Ucp2 (PMID 23069111)
- Ccl17, Ccl2, Ccl22 (PMID 23306164)
- Atf4 (PMID 18206657)
- Il17a (PMID 30611761)
- Il1b (PMID 29100208)
- Muc5ac (PMID 35072516)

Smoke results in decreased expression of mRNA:
- Apoo, B3galnt1, Psg16, Spata16 (PMID 39107885)
- Cldn5, Stat1 (PMID 23693141)
- Fabp1 (PMID 23306164)
- Fabp5 (PMID 26109882)

Smoke results in increased activity of protein:
- Mmp2, Mmp9 (PMID 20937366)
- Ahr (PMID 28572013)
- Cat (PMID 21280565)

Smoke analog results in increased expression of mRNA:
- Ptgs2, Tnf (PMID 26546778)
- Hmox1 (PMID 24957013)

Smoke analog affects the expression of mRNA:
- Bax, Bcl2 (PMID 26546778)

Smoke analog results in decreased expression of protein:
- Cdk14, Ctnnb1 (PMID 25680692)

Smoke results in increased phosphorylation of protein:
- Eif2a, Eif2ak3 (PMID 18206657)

Smoke results in increased secretion of protein:
- Il1b, Tnf (PMID 29100208)

Smoke analog results in increased secretion of protein:
- Il6, Tnf (PMID 26546778)

Smoke analog results in increased activity of protein:
- Mapk1, Mapk3 (PMID 26546778)

Smoke results in increased susceptibility to protein modified form:
- Agt (PMID 20937366)

Smoke affects the localization of protein:
- Ahr (PMID 23069111)

Smoke analog results in increased expression of protein:
- Atf3 (PMID 28185985)

Smoke analog results in decreased activity of protein:
- Cat (PMID 24957013)

Smoke analog results in decreased expression of mRNA:
- Cdk14 (PMID 25680692)

Smoke results in increased methylation of promoter:
- Rarb (PMID 14656941)

Smoke analog affects the localization of protein:
- Rela (PMID 24957013)

Smoke analog results in increased phosphorylation of protein:
- Stat1 (PMID 26546778)

Interactions in context:
- Smoke promotes the reaction [[Methionine deficiency co-treated with Choline deficiency co-treated with Dietary Fats] results in increased expression of ACACA mRNA] (PMID 31678261)
- Smoke inhibits the reaction [[Methionine deficiency co-treated with Choline deficiency co-treated with Dietary Fats] results in decreased expression of ACACB mRNA] (PMID 31678261)
- Smoke affects the reaction [[Methionine deficiency co-treated with Choline deficiency co-treated with Dietary Fats] results in increased expression of ACTA2 mRNA] (PMID 31678261)
- AGT protein modified form promotes the reaction [Smoke results in increased activity of MMP2 protein] (PMID 20937366)
- AGT protein modified form promotes the reaction [Smoke results in increased activity of MMP9 protein] (PMID 20937366)
- [Smoke co-treated with AGT protein modified form] results in decreased expression of TIMP3 mRNA (PMID 20937366)
- Smoke promotes the reaction [AGT protein modified form results in increased activity of MMP2 protein] (PMID 20937366)
- Smoke promotes the reaction [AGT protein modified form results in increased activity of MMP9 protein] (PMID 20937366)
- AHR protein affects the susceptibility to Smoke (PMID 9855021)
- [Smoke results in increased abundance of Particulate Matter] which results in increased expression of APP protein (PMID 34865172)
- Smoke affects the reaction [ATF3 protein affects the expression of and affects the phosphorylation of RELA protein] (PMID 28185985)
- Celecoxib inhibits the reaction [Smoke results in increased activity of CAT protein] (PMID 21280565)
- Resveratrol inhibits the reaction [Smoke analog results in decreased activity of CAT protein] (PMID 24957013)
- [Smoke results in increased abundance of Particulate Matter] which results in increased expression of CCL2 protein (PMID 34865172)
- Smoke affects the reaction [[Methionine deficiency co-treated with Choline deficiency co-treated with Dietary Fats] results in increased expression of CD68 mRNA] (PMID 31678261)
- Smoke affects the reaction [[Methionine deficiency co-treated with Choline deficiency co-treated with Dietary Fats] results in increased expression of COL1A1 mRNA] (PMID 31678261)
- Smoke affects the reaction [[Methionine deficiency co-treated with Choline deficiency co-treated with Dietary Fats] results in increased expression of COL4A1 mRNA] (PMID 31678261)
- 2-methyl-2H-pyrazole-3-carboxylic acid (2-methyl-4-o-tolylazophenyl)amide inhibits the reaction [Smoke results in increased expression of CYP1A1 mRNA] (PMID 23069111)
- 2-methyl-2H-pyrazole-3-carboxylic acid (2-methyl-4-o-tolylazophenyl)amide inhibits the reaction [Smoke results in increased expression of CYP1A1 protein] (PMID 23069111)
- [Smoke co-treated with Methionine deficiency co-treated with Choline deficiency co-treated with Dietary Fats] results in increased expression of DGAT1 mRNA (PMID 31678261)
- [Smoke co-treated with Methionine deficiency co-treated with Choline deficiency co-treated with Dietary Fats] results in increased expression of DGAT2 mRNA (PMID 31678261)
- Smoke affects the reaction [[Methionine deficiency co-treated with Choline deficiency co-treated with Dietary Fats] results in increased expression of GPT protein] (PMID 31678261)
- Resveratrol promotes the reaction [Smoke analog results in increased expression of and results in increased activity of HMOX1 protein] (PMID 24957013)
- Resveratrol promotes the reaction [Smoke analog results in increased expression of HMOX1 mRNA] (PMID 24957013)
- Smoke analog results in increased expression of and results in increased activity of HMOX1 protein (PMID 24957013)
- 2-methyl-2H-pyrazole-3-carboxylic acid (2-methyl-4-o-tolylazophenyl)amide inhibits the reaction [Smoke results in increased expression of HSP90AA1 mRNA] (PMID 23069111)
- 2-methyl-2H-pyrazole-3-carboxylic acid (2-methyl-4-o-tolylazophenyl)amide inhibits the reaction [Smoke results in increased expression of HSP90AA1 protein] (PMID 23069111)
- Smoke affects the reaction [[Methionine deficiency co-treated with Choline deficiency co-treated with Dietary Fats] results in increased expression of ICAM1 mRNA] (PMID 31678261)
- [Smoke results in increased abundance of Particulate Matter] which results in increased expression of ICAM1 protein (PMID 34865172)
- Smoke affects the reaction [[Methionine deficiency co-treated with Choline deficiency co-treated with Dietary Fats] results in increased expression of IL1B protein] (PMID 31678261)
- Resveratrol inhibits the reaction [Smoke analog results in increased expression of and results in increased secretion of IL6 protein] (PMID 24957013)
- Smoke affects the reaction [[Methionine deficiency co-treated with Choline deficiency co-treated with Dietary Fats] results in increased expression of IL6 protein] (PMID 31678261)
- Smoke analog results in increased expression of and results in increased secretion of IL6 protein (PMID 24957013)
- Smoke affects the reaction [[Methionine deficiency co-treated with Choline deficiency co-treated with Dietary Fats] results in increased expression of ITGAM mRNA] (PMID 31678261)
- [Smoke co-treated with Methionine deficiency co-treated with Choline deficiency co-treated with Dietary Fats] results in increased expression of MRC1 mRNA (PMID 31678261)
- [Smoke results in increased abundance of Particulate Matter] which results in increased expression of MUC5AC mRNA (PMID 31944254)
- [TP53 gene polymorphism results in increased susceptibility to [Smoke results in increased abundance of Oxalates]] which results in increased expression of MUC5AC mRNA (PMID 35072516)
- 2-methyl-2H-pyrazole-3-carboxylic acid (2-methyl-4-o-tolylazophenyl)amide inhibits the reaction [Smoke results in increased expression of NFE2L2 mRNA] (PMID 23069111)
- 2-methyl-2H-pyrazole-3-carboxylic acid (2-methyl-4-o-tolylazophenyl)amide inhibits the reaction [Smoke results in increased expression of NFE2L2 protein] (PMID 23069111)
- NFE2L2 results in decreased susceptibility to Smoke analog (PMID 23056183)
- [Smoke results in increased abundance of Particulate Matter] which results in increased expression of NOS2 protein (PMID 34865172)
- Resveratrol inhibits the reaction [Smoke analog affects the localization of RELA protein] (PMID 24957013)
- Smoke results in decreased expression of and results in increased phosphorylation of RELA protein (PMID 28185985)
- [Smoke co-treated with Methionine deficiency co-treated with Choline deficiency co-treated with Dietary Fats] results in decreased expression of SCD1 mRNA (PMID 31678261)
- Smoke affects the reaction [[Methionine deficiency co-treated with Choline deficiency co-treated with Dietary Fats] results in increased expression of TGFB1 mRNA] (PMID 31678261)
- Smoke affects the reaction [[Methionine deficiency co-treated with Choline deficiency co-treated with Dietary Fats] results in increased expression of TIMP1 mRNA] (PMID 31678261)
- Resveratrol inhibits the reaction [Smoke analog results in increased expression of and results in increased secretion of TNF protein] (PMID 24957013)
- Smoke affects the reaction [[Methionine deficiency co-treated with Choline deficiency co-treated with Dietary Fats] results in increased expression of TNF protein] (PMID 31678261)
- Smoke analog results in increased expression of and results in increased secretion of TNF protein (PMID 24957013)
- [Smoke results in increased abundance of Particulate Matter] which results in increased expression of VCAM1 protein (PMID 34865172)

Effects on cell and tissue processes:
- 2-methyl-2H-pyrazole-3-carboxylic acid (2-methyl-4-o-tolylazophenyl)amide promotes the reaction [Smoke analog results in increased apoptotic process], in Lung, Fibroblasts, Cells, Cultured (PMID 25178717)
- Smoke affects the reaction [[Methionine deficiency co-treated with Choline deficiency co-treated with Dietary Fats] results in increased apoptotic process], in Liver (PMID 31678261)
- Smoke analog results in increased apoptotic process, in Lung, Fibroblasts, Cells, Cultured (PMID 25178717)
- Smoke promotes the reaction [[[Methionine deficiency co-treated with Choline deficiency co-treated with Dietary Fats] affects cholesterol biosynthetic process] which results in increased abundance of Cholesterol], in Liver (PMID 31678261)
- Smoke results in increased DNA methylation involved in gamete generation, in Spermatocytes (PMID 34564350)
- Smoke results in increased glutathione metabolic process, in Lung (PMID 29100208)
- [Smoke results in increased glutathione metabolic process] which results in decreased abundance of Glutathione, in Lung (PMID 29100208)
- [Smoke results in increased glutathione metabolic process] which results in increased abundance of Glutathione Disulfide, in Lung (PMID 29100208)
- Resveratrol inhibits the reaction [Smoke analog results in decreased glutathione peroxidase activity], in Lung (PMID 24957013)
- Smoke analog results in decreased glutathione peroxidase activity, in Lung (PMID 24957013)
- ATF3 protein affects the reaction [Smoke results in increased leukocyte migration involved in inflammatory response], in Bronchi, Neutrophils (PMID 28185985)
- Smoke results in increased leukocyte migration involved in inflammatory response, in Bronchi (PMID 28185985)
- Smoke promotes the reaction [[Methionine deficiency co-treated with Choline deficiency co-treated with Dietary Fats] results in increased lipid droplet formation], in Liver (PMID 31678261)
- Celecoxib inhibits the reaction [Smoke results in increased membrane lipid catabolic process], in Lung (PMID 21280565)
- Celecoxib inhibits the reaction [Smoke results in increased membrane lipid catabolic process], in Liver (PMID 21280565)
- Smoke results in increased membrane lipid catabolic process, in Lung (PMID 21280565)
- Smoke results in increased membrane lipid catabolic process, in Liver (PMID 21280565)
- Smoke results in increased positive regulation of cell death, in T-Lymphocytes, Helper-Inducer, Cells, Cultured (PMID 30611761)
- Smoke results in increased positive regulation of cell population proliferation, in Th17 Cells, Cells, Cultured (PMID 30611761)
- [[Smoke results in increased abundance of Particulate Matter] which results in increased positive regulation of cytokine production involved in inflammatory response] which results in increased secretion of CCL3 protein, in Lung (PMID 34865172)
- [[Smoke results in increased abundance of Particulate Matter] which results in increased positive regulation of cytokine production involved in inflammatory response] which results in increased secretion of CXCL10 protein, in Lung (PMID 34865172)
- [[Smoke results in increased abundance of Particulate Matter] which results in increased positive regulation of cytokine production involved in inflammatory response] which results in increased secretion of CXCL10 protein, in Bone Marrow (PMID 34865172)
- [[Smoke results in increased abundance of Particulate Matter] which results in increased positive regulation of cytokine production involved in inflammatory response] which results in increased secretion of CXCL2 protein, in Lung (PMID 34865172)
- [[Smoke results in increased abundance of Particulate Matter] which results in increased positive regulation of cytokine production involved in inflammatory response] which results in increased secretion of CXCL2 protein, in Bone Marrow (PMID 34865172)
- [[Smoke results in increased abundance of Particulate Matter] which results in increased positive regulation of cytokine production involved in inflammatory response] which results in increased secretion of IL17A protein, in Lung (PMID 34865172)
- [Smoke results in increased abundance of Particulate Matter] which results in increased positive regulation of endothelial cell activation, in Brain, Endothelial Cells (PMID 34865172)
- [Smoke results in increased abundance of Particulate Matter] which results in increased positive regulation of inflammatory response, in Brain (PMID 34865172)
- [[Smoke results in increased abundance of Particulate Matter] which results in increased positive regulation of inflammatory response] which results in increased expression of CCL2 protein, in Brain, Microglia (PMID 34865172)
- [[Smoke results in increased abundance of Particulate Matter] which results in increased positive regulation of inflammatory response] which results in increased expression of NOS2 protein, in Brain, Microglia (PMID 34865172)
- [Smoke results in increased abundance of Particulate Matter] which results in increased positive regulation of microglial cell activation, in Brain, Microglia (PMID 34865172)
- [Smoke results in increased abundance of Particulate Matter] which results in increased positive regulation of neutrophil extravasation, in Brain, Neutrophils (PMID 34865172)
- Smoke results in increased positive regulation of phagocytosis, in Lung, Macrophages, Alveolar (PMID 29100208)
- [Membrane Transport Modulators results in decreased activity of TRPV3 protein] inhibits the reaction [Smoke promotes the reaction [Methacholine Chloride results in increased positive regulation of smooth muscle contraction]], in Bronchi, Muscle, Smooth (PMID 29658714)
- Smoke promotes the reaction [Methacholine Chloride results in increased positive regulation of smooth muscle contraction], in Bronchi, Muscle, Smooth (PMID 29658714)
- Smoke results in increased positive regulation of T-helper 17 cell lineage commitment, in T-Lymphocytes, Helper-Inducer, Cells, Cultured (PMID 30611761)
- Smoke analog results in increased protein oxidation, in Testis, Cell Line, Transformed (PMID 25680692)
- Smoke analog results in increased reactive oxygen species biosynthetic process, in Lung, Fibroblasts, Cells, Cultured (PMID 26546778)
- Celecoxib inhibits the reaction [Smoke results in increased response to oxidative stress], in Liver (PMID 21280565)
- Celecoxib inhibits the reaction [Smoke results in increased response to oxidative stress], in Lung (PMID 21280565)
- Smoke results in increased response to oxidative stress, in Liver (PMID 21280565)
- Smoke results in increased response to oxidative stress, in Lung (PMID 21280565)
- Resveratrol inhibits the reaction [Smoke analog results in decreased superoxide dismutase activity], in Lung (PMID 24957013)
- Smoke analog results in decreased superoxide dismutase activity, in Lung (PMID 24957013)
- Smoke analog results in decreased superoxide dismutase activity, in Lung, Fibroblasts, Cells, Cultured (PMID 26546778)
- Smoke promotes the reaction [[[Methionine deficiency co-treated with Choline deficiency co-treated with Dietary Fats] affects triglyceride metabolic process] which results in increased abundance of Triglycerides], in Liver (PMID 31678261)
